Peucedanum root (JP19)
KEGG drug D06905
Also called: Peucedani radix; Zenko

[Properties]
* Source: Peucedanum praeruptorum, Angelica decursiva (Peucedanum decursivum)
* Component: (Pd-Ia, II,III, Ib), Coumarin derivative, Nodakenin, Mannitol, Decursin, Nodakenin, Anomalin, Peupraerin I, II

[Efficacy]
* Analgesic, Antipyretic, Antitussive, Expectorant

[Classification]
* Therapeutic category of drugs in Japan > 5  Crude drugs and Chinese medicine formulations > 51  Crude drugs > 510  Crude drugs > 5100  Crude drugs
* Risk category of Japanese OTC drugs > Second-class OTC drugs > Crude drugs > Peucedani radix
* Risk category of Japanese OTC drugs > Third-class OTC drugs > Crude drugs > Peucedani radix
* Traditional Chinese Medicine in Japan > Crude drugs > Drugs for dampness > Cough suppressants and expectorants
* Crude drugs > Dicot plants: asterids > Apiaceae (carrot family)
* Drugs listed in the Japanese Pharmacopoeia > Crude drugs

[Comment]
* Apiaceae (carrot family) Peucedanum root; Standards for non-pharmacopoeial crude drugs
* Therapeutic category: 5100
* Product: D06905<JP>

[Cross-references]
* PubChem: 51091247
